MNXR196756: reaction in the MetaNetX namespace

Reaction: 1-phenyl-3-(3-C-glucosyl-2,4,6-trihydroxyphenyl)propane-1,3-dione (MNXM1364790) + H(+) (MNXM1) = 8-C-glucosyl chrysin (MNXM46688) + H2O (WATER)
Mass and charge balanced.
Compounds:
- 1-phenyl-3-(3-C-glucosyl-2,4,6-trihydroxyphenyl)propane-1,3-dione (MNXM1364790; seedM:cpd32097), C21H21O10, charge -1, SMILES O=C(C=C([O-])C1=CC=CC=C1)C1=C(O)C=C(O)C([C@@H]2O[C@H](CO)[C@@H](O)[C@H](O)[C@H]2O)=C1O
- H(+) (MNXM1; mnx:PROTON), H, charge 1, SMILES [H+]
- 8-C-glucosyl chrysin (MNXM46688; metacycM:CPD-15084), C21H20O9, charge 0, SMILES O=C1C=C(C2=CC=CC=C2)OC2=C1C(O)=CC(O)=C2[C@@H]1O[C@H](CO)[C@@H](O)[C@H](O)[C@H]1O
- H2O (WATER; mnx:WATER), H2O, charge 0, SMILES [H]O[H]

The same reaction in each source database:
- ModelSEED rxn42686: 1-phenyl-3-(3-C-glucosyl-2,4,6-trihydroxyphenyl)propane-1,3-dione = H2O + H+ + 8-C-glucosyl chrysin
